A compound

## Properties
* Formula: C16H12O7
* Exact mass: 316.0583
* Mol weight: 316.26

## Classification
* Lipids > PK  Polyketides > PK12 Flavonoids > PK1211 Flavones and Flavonols
* Phytochemical compounds > Flavonoids > Flavonoids > Flavonols

This compound is Tamarixetin.
KEGG compound C10188
Also called: Quercetin 4'-methyl ether

## Cross-references
* CAS: 603-61-2
* PubChem: 12374
* LIPIDMAPS: LMPK12110606
* KNApSAcK: C00004636
* NIKKAJI: J839G
